Death-associated protein kinase 1 promotes growth of p53-mutant cancers
Death-associated protein kinase 1 promotes growth of p53-mutant cancers. Jing Zhao, et al. J Clin Invest. 2015 Jul 1;125(7):2707-2720. PMC4563671, F8

DAPK1 can be activated by various factors, such as cellular stress and growth signaling. In p53-WT cells, DAPK1 can activate p53, leading to p53 target gene transcription and apoptosis under death-related signaling. Simultaneously, DAPK1 can regulate cell growth by modulating TSC1/TSC2 complex formation in the mTOR pathway. Phosphorylation of TSC2 at Ser939 by DAPK1 reduces interaction between TSC1 and TSC2, leading to increased cell growth and protein synthesis and thereby maintaining a homeostatic balance between survival and death signaling. In contrast, DAPK1 expression is elevated in p53-mutant cells. The dysfunction of p53 in these cells prevents DAPK1 from inducing apoptosis, thereby resulting in a shift of function from apoptosis toward activation of the growth pathways. Therefore, in p53-mutated cells, suppression of DAPK1 strongly suppresses tumor cell growth.

Candidate Homo sapiens genes, from OCR of the figure and alias matching: DAPK1, TSC2, TSC1
